Regulated entity: DHCR24
Type: protein
Organism: Homo sapiens
Identifier: Q15392
Protein name: Delta(24)-sterol reductase

Curated causal relations that act on it:
- SP1 (Transcription factor Sp1) increases the expression of DHCR24 by transcriptional regulation (indirect).
  Evidence (PMID 22431021; Homo sapiens): activation of Sp1 by oxidative stress is involved in the promotion of expression of DHCR24 by HCV.